Regulon: BirA regulon
Species: Tolumonas auensis DSM 9187
Database: RegPrecise 3
Biological process: Biotin biosynthesis
Effector: Biotin
Regulator family: BirA
Regulator locus tag: Tola_2792
Regulog: BirA - Psychromonadaceae/Aeromonadales
Regulator type: Transcription factor
Regulation mode: repressor
Size: 5 genes in 2 operons
Method: comparative genomics reconstruction; positions are relative to the first gene's start codon

Regulated operons:
- bioA. Site: CTGTCAATC-(15)-TATTTACAT at -44 (score 6.9). Genes: bioA (Tola_1096): Adenosylmethionine-8-amino-7-oxononanoate aminotransferase (EC 2.6.1.62).
- bioB-bioF-bioC-bioD. Site: ATGTAAATA-(15)-GATTGACAG at -90 (score 6.9). Genes: bioB (Tola_1097): Biotin synthase (EC 2.8.1.6); bioF (Tola_1098): 8-amino-7-oxononanoate synthase (EC 2.3.1.47); bioC (Tola_1099): Biotin synthesis protein bioC; bioD (Tola_1100): Dethiobiotin synthetase (EC 6.3.3.3).
